A compound

Properties:
Formula: C19H26O3
Exact mass: 302.1882
Mol weight: 302.41

Reactions:
9-cis-10'-Apo-beta-carotenal + 2 Oxygen <=> this compound + (2E,4E,6E)-7-Hydroxy-4-methylhepta-2,4,6-trienal (R10558, EC 1.13.11.69)
this compound <=> (11R)-Carlactonoic acid (R13560)

Pathways:
Carotenoid biosynthesis (map00906)
Biosynthesis of secondary metabolites (map01110)

The compound described above: Carlactone
KEGG compound C20693

Cross-references:
PubChem: 172232413
